Atp1a2 mouse PMID:21731499
Organism: Mus musculus
Type: Gene Ontology causal activity model
Gene products: Atp1a2

Activities:
1. activity of Atp1a2 [PMID 21731499]
   occurs in: endoplasmic reticulum [PMID 21731499]

2. activity of Atp1a2 [PMID 21731499]
   is causally upstream of or within neuronal action potential propagation [PMID 21731499]

3. activity of Atp1a2 [PMID 21731499]
   occurs in: plasma membrane [PMID 21731499]

4. activity of Atp1a2 [PMID 21731499]
   is causally upstream of or within fear response [PMID 21731499]